Equation: D-apiitol + NAD(+) = aldehydo-D-apiose + NADH + H(+)
Left side:
- D-apiitol: CHEBI:17702; formula C5H12O5, charge 0; SMILES OC[C@H](O)C(O)(CO)CO
- NAD(+) [NAD(1−)]: CHEBI:57540; formula C21H26N7O14P2, charge -1; SMILES NC(=O)c1ccc[n+]([C@@H]2O[C@H](COP(=O)([O-])OP(=O)([O-])OC[C@H]3O[C@@H](n4cnc5c(N)ncnc54)[C@H](O)[C@@H]3O)[C@@H](O)[C@H]2O)c1
Right side:
- aldehydo-D-apiose [D-apiose]: CHEBI:16689; formula C5H10O5, charge 0; SMILES O=C[C@H](O)C(O)(CO)CO
- NADH [NADH(2−)]: CHEBI:57945; formula C21H27N7O14P2, charge -2; SMILES NC(=O)C1=CN([C@@H]2O[C@H](COP(=O)([O-])OP(=O)([O-])OC[C@H]3O[C@@H](n4cnc5c(N)ncnc54)[C@H](O)[C@@H]3O)[C@@H](O)[C@H]2O)C=CC1
- H(+) [hydron]: CHEBI:15378; formula H, charge 1; SMILES [H+]
Reaction SMILES (left to right): OC[C@H](O)C(O)(CO)CO.NC(=O)C1=CC=C[N+]([C@@H]2O[C@H](COP(=O)([O-])OP(=O)([O-])OC[C@H]3O[C@@H](N4C=NC5=C4N=CN=C5N)[C@H](O)[C@@H]3O)[C@@H](O)[C@H]2O)=C1>>O=C[C@H](O)C(O)(CO)CO.NC(=O)C1=CN([C@@H]2O[C@H](COP(=O)([O-])OP(=O)([O-])OC[C@H]3O[C@@H](N4C=NC5=C4N=CN=C5N)[C@H](O)[C@@H]3O)[C@@H](O)[C@H]2O)C=CC1.[H+]
Status: approved, chemically balanced.

Literature: PMID:4314545

Enzyme classification: EC 1.1.1.114, apiose 1-reductase
Gene Ontology function: GO:0047674 apiose 1-reductase activity
Cross-references: MetaCyc APIOSE-1-REDUCTASE-RXN; KEGG R03577
Comment: Published in: Hanna, R., Picken, M. and Mendicino, J. Purification of a specific D-apiitol dehydrogenase from a Micrococcus isolated from the surface of germinating parsley. Biochim. Biophys. Acta 315 (1973) 259–271.
Rhea entry RHEA:15301.
